# ATP synthase protein 8 (gene ATP8, UniProt Q45LM4, BMDBP00772)

Organism: Bos taurus
Type: enzyme
General function: Involved in hydrogen ion transmembrane transporter acti
Specific function: Mitochondrial membrane ATP synthase (F(1)F(0) ATP synthase or Complex V) produces ATP from ADP in the presence of a proton gradient across the membrane which is generated by electron transport complexes of the respiratory chain. F-type ATPases consist of two structural domains, F(1) - containing the extramembraneous catalytic core and F(0) - containing the membrane proton channel, linked together by a central stalk and a peripheral stalk. During catalysis, ATP synthesis in the catalytic domain of F(1) is coupled via a rotary mechanism of the central stalk subunits to proton translocation. Part of the complex F(0) domain. Minor subunit located with subunit a in the membrane.

## Associated metabolites
Hydrogen